Pathway: chorismate biosynthesis
Organism: Salmonella schwarzengrund (strain CVM19633)

Class: Metabolic intermediate biosynthesis

Sub-pathway: chorismate from D-erythrose 4-phosphate and phosphoenolpyruvate
Step 2 of 7: 3-dehydroquinate synthase, gene aroB (SeSA_A3683), UniProt B4TY46, EC 4.2.3.4
  7-phospho-2-dehydro-3-deoxy-D-arabino-heptonate = 3-dehydroquinate + phosphate [RHEA:21968]
  Cofactors: Co(2+), Zn(2+), NAD(+)
  Location: Cytoplasm
  Evidence for the pathway: by sequence model
Step 3 of 7: 3-dehydroquinate dehydratase, gene aroD (SeSA_A1454), UniProt B4TUS2, EC 4.2.1.10
  3-dehydroquinate = 3-dehydroshikimate + H2O [RHEA:21096]
  Evidence for the pathway: by sequence model
Step 4 of 7: Shikimate dehydrogenase (NADP(+)), gene aroE (SeSA_A3598), UniProt B4TXA5, EC 1.1.1.25
  shikimate + NADP(+) = 3-dehydroshikimate + NADPH + H(+) [RHEA:17737]
  Evidence for the pathway: by sequence model
Step 4 of 7: Quinate/shikimate dehydrogenase, gene ydiB (SeSA_A1455), UniProt B4TUS3, EC 1.1.1.282
  L-quinate + NAD(+) = 3-dehydroquinate + NADH + H(+) [RHEA:22364]
  L-quinate + NADP(+) = 3-dehydroquinate + NADPH + H(+) [RHEA:18425]
  shikimate + NADP(+) = 3-dehydroshikimate + NADPH + H(+) [RHEA:17737]
  shikimate + NAD(+) = 3-dehydroshikimate + NADH + H(+) [RHEA:17741]
  Evidence for the pathway: by sequence model
Step 5 of 7: Shikimate kinase 1, gene aroK (SeSA_A3684), UniProt B4TY47, EC 2.7.1.71
  shikimate + ATP = 3-phosphoshikimate + ADP + H(+) [RHEA:13121]
  Cofactors: Mg(2+)
  Location: Cytoplasm
  Evidence for the pathway: by sequence model
Step 5 of 7: Shikimate kinase 2, gene aroL (SeSA_A0444), UniProt B4TZG1, EC 2.7.1.71
  shikimate + ATP = 3-phosphoshikimate + ADP + H(+) [RHEA:13121]
  Cofactors: Mg(2+)
  Location: Cytoplasm
  Function: Catalyzes the specific phosphorylation of the 3-hydroxyl group of shikimic acid using ATP as a cosubstrate.
  Evidence for the pathway: by sequence model
Step 6 of 7: 3-phosphoshikimate 1-carboxyvinyltransferase, gene aroA (SeSA_A1091), UniProt B4TRT9, EC 2.5.1.19
  3-phosphoshikimate + phosphoenolpyruvate => 5-O-(1-carboxyvinyl)-3-phosphoshikimate + phosphate [RHEA:21256]
  Location: Cytoplasm
  Evidence for the pathway: by sequence model
Step 7 of 7: Chorismate synthase, gene aroC (SeSA_A2613), UniProt B4TQB9, EC 4.2.3.5
  5-O-(1-carboxyvinyl)-3-phosphoshikimate = chorismate + phosphate [RHEA:21020]
  Cofactors: FMNH2
  Evidence for the pathway: by sequence model
